tezosentan
Homo sapiens, Comparative Toxicogenomics Database, MeSH C120582

Interactions in context:
- tezosentan binds to and results in decreased activity of EDNRA protein (PMID 16219361)
- tezosentan binds to and results in decreased activity of EDNRB protein (PMID 16219361)
